Target: PCDH7
Organism: Homo sapiens
Identifier: O60245
Protein name: Protocadherin-7

Regulation collected from pathway and interaction resources:
- ATM (Serine-protein kinase ATM) acts on PCDH7 [SPIKE; PMID 17525332, 20068231]
- ATR (Serine/threonine-protein kinase ATR) acts on PCDH7 [SPIKE; PMID 20068231]
- PRKDC (DNA-dependent protein kinase catalytic subunit) acts on PCDH7 [SPIKE; PMID 20068231]
- AR (Androgen receptor) regulates transcription of PCDH7 [HTRIdb; PMID 20610535]
- MECP2 (Methyl-CpG-binding protein 2) represses transcription of PCDH7 [Pavlidis2021; PMID 21824415]
- TP73 (Tumor protein p73) regulates transcription of PCDH7 [HTRIdb; PMID 21245298]

Intercellular roles and location: adhesion, cell adhesion, cell surface, intracellular, plasma membrane, plasma membrane transmembrane, transmembrane, transmembrane predicted